Adipocyte lineage commitment and terminal differentiation
BMP signaling pathway is required for commitment of C3H10T1/2 pluripotent stem cells to the adipocyte lineage. Haiyan Huang, et al. Proc Natl Acad Sci U S A. 2009 Aug 4;106(31):12670-12675. PMC2722335, S1

Text mining of the figure suggests these Homo sapiens genes: BMP2, BMP4, LOX
Text mining of the figure suggests these Mus musculus genes: Bmp2, Bmp4, Lox
